MNXR153982: Very-long-chain 3-oxoacyl-CoA reductase (24:0 forming)

Reaction: 3-hydroxytetracosanoyl-CoA + NADP(+) = 3-oxo-tetracosanoyl-CoA + NADPH
Not balanced or not checked.
Compounds:
- 3-hydroxytetracosanoyl-CoA (MNXM1091846; biggM:3httccoa)
- NADP(+) (MNXM5; chebi:58349), C21H25N7O17P3, charge -3, SMILES NC(=O)C1=CC=C[N+]([C@@H]2O[C@H](COP(=O)([O-])OP(=O)([O-])OC[C@H]3O[C@@H](N4C=NC5=C4N=CN=C5N)[C@H](OP(=O)([O-])[O-])[C@@H]3O)[C@@H](O)[C@H]2O)=C1
- 3-oxo-tetracosanoyl-CoA (MNXM1091918; biggM:3ottccoa)
- NADPH (MNXM738702; chebi:57783), C21H26N7O17P3, charge -4, SMILES NC(=O)C1=CN([C@@H]2O[C@H](COP(=O)([O-])OP(=O)([O-])OC[C@H]3O[C@@H](N4C=NC5=C4N=CN=C5N)[C@H](OP(=O)([O-])[O-])[C@@H]3O)[C@@H](O)[C@H]2O)C=CC1

The same reaction in each source database:
- BiGG 3OAR240_c (Very-long-chain 3-oxoacyl-CoA reductase (24:0 forming)): Nicotinamide adenine dinucleotide phosphate + 3-hydroxytetracosanoyl-CoA = H+ + Nicotinamide adenine dinucleotide phosphate - reduced + 3-oxo-tetracosanoyl-CoA
